Organism: Vibrio vulnificus (strain CMCP6)

Sub-pathway: L-methionine from L-homocysteine (MetE route)
Step 1 of 1: 5-methyltetrahydropteroyltriglutamate--homocysteine methyltransferase, gene metE (VV1_2219), UniProt Q8CWK1, EC 2.1.1.14
  5-methyltetrahydropteroyltri-L-glutamate + L-homocysteine = tetrahydropteroyltri-L-glutamate + L-methionine [RHEA:21196]
  Cofactors: Zn(2+)
  Evidence for the pathway: by sequence model

Sub-pathway: L-methionine from L-homocysteine (MetH route)
Step 1 of 1: Methionine synthase, gene metH (VV1_1423), UniProt Q8DCJ7, EC 2.1.1.13
  (6S)-5-methyl-5,6,7,8-tetrahydrofolate + L-homocysteine = (6S)-5,6,7,8-tetrahydrofolate + L-methionine [RHEA:11172]
  Cofactors: methylcob(III)alamin, Zn(2+)
  Function: Catalyzes the transfer of a methyl group from methyl-cobalamin to homocysteine, yielding enzyme-bound cob(I)alamin and methionine. Subsequently, remethylates the cofactor using methyltetrahydrofolate (By similarity).

Sub-pathway: O-succinyl-L-homoserine from L-homoserine
Step 1 of 1: Homoserine O-succinyltransferase, gene metAS (VV1_2772), UniProt Q8D937, EC 2.3.1.46
  L-homoserine + succinyl-CoA = O-succinyl-L-homoserine + CoA [RHEA:22008]
  Location: Cytoplasm
  Function: Transfers a succinyl group from succinyl-CoA to L-homoserine, forming succinyl-L-homoserine.
  Evidence for the pathway: by sequence model

Pathway: L-methionine biosynthesis via de novo pathway (amino-acid biosynthesis) in Vibrio vulnificus (strain CMCP6).
